Latrophilin 2 splice variant baaae (UniProt O97802, BMDBP02069)

Organism: Bos taurus
Type: enzyme
General function: Involved in G-protein coupled receptor activity

Associated metabolites:
Sucrose